PAH (phenylalanine hydroxylase)
Signalling relations curated in SPIKE. Organism: Homo sapiens.

- Interacts with: HNRNPF (IP) [PMID 16713569]; ARHGAP19 (IP) [PMID 16713569]